2-O-[2-O-(alpha-D-Mannopyranosyl)-alpha-D-glucopyranosyl]-3-phospho-D-glycerate
KEGG compound C19793

[Properties]
- Formula: C15H27O17P
- Exact mass: 510.0986
- Mol weight: 510.34

[Reactions]
- GDP-mannose + 2-O-(alpha-D-Glucopyranosyl)-3-phospho-D-glycerate <=> GDP + 2-O-[2-O-(alpha-D-Mannopyranosyl)-alpha-D-glucopyranosyl]-3-phospho-D-glycerate (R09667, EC 2.4.1.270)

[Cross-references]
- PubChem: 135626260
